Role of TRIMs in the control of p53 tumor-suppressor protein
Multifaceted Roles of TRIM Proteins in Colorectal Carcinoma. Wolfgang Eberhardt, et al. Int J Mol Sci. 2020 Oct;21(20):7532. PMC7590211, Figure 2

(A) Role of TRIMs in the control of p53 tumor-suppressor protein. TRIM proteins modulate the tumor suppressive activity of p53 e.g., in response to irradiation (IR) or genotoxic drugs via diverse mechanisms. P53 antagonizing TRIM proteins (red) can either directly interact with p53 and thereby promote p53 ubiquitination and proteasomal degradation or indirectly, via facilitating the association with the ubiquitin ligase Mdm2 which targets p53 for proteasomal degradation. Alternatively, the p53 negative regulatory TRIM25 interferes with the transactivation potential of p53 and consequently with the transcription of p53 controlled genes due to an impaired formation of a ternary p53 activation complex of p53, Mdm2, and p300 which is critical for p53 acetylation (Ac). Instead, the p53 inhibitory TRIM29 upon p300 dependent acetylation binds to p53 and enhances the sequestration of p53 in the cytoplasm thereby preventing p53-triggered transcription of p53 target genes relevant for tumor suppression. By contrast, some TRIMs promote stabilization of p53 either though directly binding to Mdm2 thereby preventing p53 proteasomal degradation (TRIM67) or by preventing the formation of a ternary complex of p53, Mdm2, and p300 which is also critical for p53 degradation as depicted for TRIM25. IR: irradiation; Mdm2: mouse double minute 2. (B) Opposing modulatory effects of TRIMs on Wnt/β-catenin signaling in the GI tract. TRIM29 induces Wnt/β-catenin signaling mainly through inhibition of β-catenin phosphorylation by GSK3β thereby preventing β-catenin degradation by the proteasome. Consequently, β-catenin can translocate into the nucleus and in a complex with TCF or LEF activate TCF/β-catenin-responsive genes including mesenchymal marker genes of EMT such as N-cadherin, Twist, Slug, and CD44. The increase in CD44 through its physical interaction with LRP6 can further enhance the Wnt-induced signaling processes. In contrast, TRIM58 inhibits β-catenin-dependent signaling by increasing β-catenin ubiquitination and proteasome-mediated degradation. TRIMs with a stimulatory effect on the Wnt/β-catenin pathway are marked in green; TRIMs with an inhibitory effect are red labelled. APC: Adenomatous polyposis coli; β-TrCP: β-transducin repeat-containing protein; Fz: frizzeled; GSK3: glycogen synthase kinase 3; LRP: lipoprotein receptor-related protein; TCF/LEF T-cell transcription factor/lymphoid enhancer factor.

Automatic matches of the figure's words to Homo sapiens gene names (unchecked): TRIM29, TRIM67, MDM2, GSK3B, TRIM28, APC, CTNNB1, TRIM25, TRIM23, TRIM24, CDH2, CD44, LRP6
